EC 3.4.22.B74: SENP6 peptidase (BRENDA)

Drag, M.; Mikolajczyk, J.; Krishnakumar, I.M.; Huang, Z.; Salvesen, G.S. Activity profiling of human deSUMOylating enzymes (SENPs) with synthetic substrates suggests an unexpected specificity of two newly characterized members of the family (2008), Biochem. J., 409, 461-469.
Organisms: Homo sapiens
Substrates and products: acetyl-LRGG-7-amido-4-trifluoromethylcoumarin + H2O -> acetyl-LRGG + 7-amino-4-trifluoromethylcoumarin (SENP6 prefers the LRGG sequence, residues typical of Nedd8 or ubiquitin in the P3 and P4 positions); acetyl-QTGG-7-amido-4-trifluoromethylcoumarin + H2O -> acetyl-QTGG + 7-amino-4-trifluoromethylcoumarin (very low activity); SENP6 reveals no detectable endopeptidase activity on the precursors of ubiquitin, Nedd8 and ISG15
Activators (+): truncated SUMO-2 (whereas truncated SUMO-2 and -3 can substantially enhance SENP6 activity, neither truncated SUMO-1 nor truncated Nedd8 nor ubiquitin has this ability); truncated SUMO-3 (whereas truncated SUMO-2 and -3 can substantially enhance SENP6 activity, neither truncated SUMO-1 nor truncated Nedd8 nor ubiquitin has this ability)
Source tissue: keratinocyte
pH optimum: 8 (assay at)
Temperature optimum: 37 °C (assay at)
Cloning: expression in Escherichia coli
Names used: SENP6

Kim, K.I.; Baek, S.H.; Jeon, Y.J.; Nishimori, S.; Suzuki, T.; Uchida, S.; Shimbara, N.; Saitoh, H.; Tanaka, K.; Chung, C.H. A new SUMO-1-specific protease, SUSP1, that is highly expressed in reproductive organs (2000), J. Biol. Chem., 275, 14102-14106.
Organisms: Homo sapiens
Protein: SENP6 (Q9GZR1)
Substrates and products: (SUMO-1)-beta-galactosidase conjugate + H2O -> SUMO-1 + beta-galactosidase (SUSP1 expressed in Escherichia coli cells efficiently releases SUMO-1 from SUMO-1-beta-galactosidase fusion but not from other ubiquitin-like protein fusions, including Smt3-beta-galactosidase); SUSP1 expressed in Escherichia coli cells efficiently releases SUMO-1 from SUMO-1-beta-galactosidase fusion but not from other ubiquitin-like protein fusions, including Smt3zb-galactosidase, suggesting its role in the generation of matured SUMO-1 specifically from its precursors; SUMO-1 precursor + H2O -> SUMO-1 + His-Ser-Thr-Val
Localisation: cytoplasm (SUSP1 is exclusively localized to the cytoplasm of NIH3T3 and HeLa cells)
Source tissue: brain (little activity); colon (reproductive organs, such as testis, ovary, and prostate, contain much higher amounts of SUSP1 mRNA than colon and peripheral blood leukocyte); HeLa cell; leukocyte (reproductive organs, such as testis, ovary, and prostate, contain much higher amounts of SUSP1 mRNA than colon and peripheral blood leukocyte); no or little SUSP1 mRNA in liver, lung, kidney, pancreas, spleen, thymus, heart, and skeletal muscle; ovary (reproductive organs, such as testis, ovary, and prostate, contain much higher amounts of SUSP1 mRNA than colon and peripheral blood leukocyte); prostate (reproductive organs, such as testis, ovary, and prostate, contain much higher amounts of SUSP1 mRNA than colon and peripheral blood leukocyte); testis (reproductive organs, such as testis, ovary, and prostate, contain much higher amounts of SUSP1 mRNA than colon and peripheral blood leukocyte)
Subunits: x * 126116, calculated from sequence
Molecular weight: 126116 Da (x * 126116, calculated from sequence)
pH optimum: 7.8 (assay at)
Temperature optimum: 37 °C (assay at)
Cloning: expression in Escherichia coli
Names used: SUSP1

Lima, C.D.; Reverter, D. Structure of the human SENP7 catalytic domain and poly-SUMO deconjugation activities for SENP6 and SENP7 (2008), J. Biol. Chem., 283, 32045-32055.
Organisms: Homo sapiens
Protein: SENP6 (Q9GZR1)
Substrates and products: (SUMO-3)-Ran GTPase-activating protein 1 conjugate + H2O -> SUMO-3 + Ran GTPase-activating protein 1 (SENP6 and SENP7 prefer SUMO2 or SUMO3 in deconjugation reactions with rates comparable with those catalyzed by SENP2. In contrast to SENP2, SENP6 and SENP7 are less able to deconjugate SUMO1-RanGAP1, and products are only detected at enzyme concentrations 100 x higher than that observed for reactions containing SENP2); di-SUMO-2 + H2O -> 2 SUMO-2; di-SUMO-3 + H2O -> 2 SUMO-3; poly-SUMO-2 + H2O -> ?; poly-SUMO-3 + H2O -> ?; SUMO-1 precursor + H2O -> SUMO-1 + His-Ser-Thr-Val (SENP6 exhibits lower rates for processing pre-SUMO-1, pre-SUMO-2, or pre-SUMO3 in comparison with SENP2); SUMO-2 precursor + H2O -> SUMO-2 + Val-Tyr (SENP6 exhibits lower rates for processing pre-SUMO-1, pre-SUMO-2, or pre-SUMO3 in comparison with SENP2); SUMO-3 precursor + H2O -> SUMO-3 + Val-Pro-Glu-Ser-Ser-Leu-Ala-Gly-His-Ser-Phe (SENP6 exhibits lower rates for processing pre-SUMO-1, pre-SUMO-2, or pre-SUMO-3 in comparison with SENP2)
pH optimum: 8 (assay at)
Temperature optimum: 23 °C (assay at)
Names used: SENP6

Mukhopadhyay, D.; Arnaoutov, A.; Dasso, M. The SUMO protease SENP6 is essential for inner kinetochore assembly (2010), J. Cell Biol., 188, 681-692.
Organisms: Homo sapiens
Function: malfunction (cells lacking SENP6 show defects in spindle assembly and metaphase chromosome congression. A subset of proteins becomes undetectable on inner kinetochores after SENP6 depletion, particularly the CENP-H/I/K complex); physiological function (SENP6 is essential for inner kinetochore assembly. Balanced activities of SENP6 and RNF4 control vertebrate kinetochore assembly through SUMO-targeted destabilization of inner plate components)
Names used: SENP6

Alegre, K.O.; Reverter, D. Structural insights into the SENP6 loop1 structure in complex with SUMO2 (2014), Protein Sci., 23, 433-441.
Organisms: Homo sapiens
Substrates and products: isozyme SENP6 shows isoform specificity for SUMO2/3 over SUMO1
Function: evolution (the enzyme belongs to the SENP/ULP protease family); active site loop1 insertion is the determinant for the SUMO2/3 activity and specificity of SENP6, role of the SENP6/7-loop1 insertion in chain dismantling
Names used: SENP6

Long, Y.; Liu, X.; Wang, N.; Zhou, H.; Zheng, J. Chloroquine attenuates LPS-mediated macrophage activation through miR-669n-regulated SENP6 protein translation (2015), Am. J. Transl. Res., 7, 2335-2345 .
Organisms: Mus musculus
Protein: Senp6 (Q6P7W0)
Activators (+): Chloroquine (dose-dependently increases SENP6 protein, but not mRNA, in mouse macrophages, RAW264.7 cells. Chloroquine dose-dependently decreases the levels of microRNA-669n, which bound to 3'-UTR of SENP6 mRNA to inhibit its translation)
Function: physiological function (overexpression of SENP6 in RAW264.7 cells significantly decreases the LPS-induced release of proinflammatory proteins, TNF-alpha, IL-6 and IFN-gamma, while depletion of SENP6 in RAW264.7 cells significantly increases these proteins. In LPS-treated RAW264.7 cells, chloroquine dose-dependently decreases the levels of microRNA-669n, which bound to 3'-UTR of SENP6 mRNA to inhibit its translation. Overexpression of microR-669n decreases SENP6, resulting in increased production of TNF-alpha, IL-6 and IFN-gamma in RAW264.7 cells, while depletion of microR-669n increases SENP6)
Source tissue: macrophage; RAW-264.7 cell

Li, J.; Lu, D.; Dou, H.; Liu, H.; Weaver, K.; Wang, W.; Li, J.; Yeh, E.T.H.; Williams, B.O.; Zheng, L.; Yang, T. Desumoylase SENP6 maintains osteochondroprogenitor homeostasis by suppressing the p53 pathway (2018), Nat. Commun., 9, 143 .
Organisms: Mus musculus
Protein: Senp6 (Q6P7W0)
Substrates and products: SUMOylated TRIM28 + H2O -> ? (i.e. tripartite motif-containing 28, also called KAP1 or TIF1beta)
Function: physiological function (postnatal loss of SENP6 causes premature aging. osteochondroprogenitor-specific SENP6 knockout mice exhibit smaller skeletons, with elevated apoptosis and cell senescence in osteochondroprogenitors and chondrocytes. In Senp6-/- cells, the two most significantly elevated pathways are p53 signaling and senescence-associated secreted phenotypes, and Trp53 loss partially rescues the skeletal and cellular phenotypes caused by Senp6 loss. SENP6 interacts with, desumoylates, and stabilizes TRIM28, suppressing p53 activity)